Deoxyadenosine catabolic process (Mouse)
GO-CAM causal activity model. Organism: Mus musculus.

Steps, upstream to downstream:
1. 2'-deoxyadenosine deaminase activity, enabled by Ada [PMID 10720488]
   occurs in: cytosol [PMID 16742956]
   part of: deoxyadenosine catabolic process (primary output allantoin) [PMID 10720488]
   provides input for step 2 (Pnp purine-nucleoside phosphorylase activity) [PMID 10720488, PMID 11783524, PMID 6771276]

2. purine-nucleoside phosphorylase activity, enabled by Pnp [PMID 11783524, PMID 6771276]
   occurs in: cytosol [PMID 109081]
   part of: deoxyadenosine catabolic process (primary output allantoin) [PMID 11783524, PMID 6771276]
   provides input for step 6 (Xdh hypoxanthine dehydrogenase activity) [PMID 11783524, PMID 6771276, PMID 8064675]; step 3 (Xdh hypoxanthine oxidase activity) [PMID 11783524, PMID 6771276]

3. hypoxanthine oxidase activity, enabled by Xdh [PMID 8064675]
   occurs in: cytosol [PMID 31659168]
   part of: deoxyadenosine catabolic process (primary output allantoin) [PMID 8064675]
   provides input for step 5 (Xdh xanthine oxidase activity) [PMID 8064675]; step 4 (Xdh xanthine oxidase activity) [PMID 8064675]

4. xanthine oxidase activity, enabled by Xdh [PMID 8064675]
   occurs in: cytosol [PMID 31659168]
   part of: deoxyadenosine catabolic process (primary output allantoin) [PMID 8064675]
   provides input for step 8 (Uox urate oxidase activity) [PMID 16462750, PMID 8064675]

5. xanthine oxidase activity, enabled by Xdh [PMID 3443108]
   occurs in: peroxisome [PMID 3443108]
   part of: deoxyadenosine catabolic process (primary output allantoin) [PMID 8064675]
   provides input for step 8 (Uox urate oxidase activity) [PMID 16462750, PMID 3443108]

6. hypoxanthine dehydrogenase activity, enabled by Xdh [PMID 8064675]
   occurs in: cytosol [PMID 31659168]
   part of: deoxyadenosine catabolic process (primary output allantoin) [PMID 8064675]
   provides input for step 7 (Xdh xanthine dehydrogenase activity) [PMID 8064675]

7. xanthine dehydrogenase activity, enabled by Xdh [PMID 8064675]
   occurs in: cytosol [PMID 31659168]
   part of: deoxyadenosine catabolic process (primary output allantoin) [PMID 8064675]
   provides input for step 8 (Uox urate oxidase activity) [PMID 16462750, PMID 8064675]

8. urate oxidase activity, enabled by Uox [PMID 16462750]
   occurs in: peroxisome [PMID 16462750]
   part of: deoxyadenosine catabolic process (primary output allantoin) [PMID 16462750]
   provides input for step 9 (Urah hydroxyisourate hydrolase activity)

9. hydroxyisourate hydrolase activity, enabled by Urah [PMID 16462750]
   occurs in: peroxisome [PMID 16462750]
   part of: deoxyadenosine catabolic process (primary output allantoin) [PMID 16462750]
   provides input for step 10 (Urad 2-oxo-4-hydroxy-4-carboxy-5-ureidoimidazoline decarboxylase activity) [PMID 16462750]

10. 2-oxo-4-hydroxy-4-carboxy-5-ureidoimidazoline decarboxylase activity, enabled by Urad [PMID 16462750]
   occurs in: peroxisome [PMID 16462750]
   output: allantoin [PMID 16462750]
   part of: deoxyadenosine catabolic process (primary output allantoin) [PMID 16462750]

Gene products: Ada, Pnp, Uox, Urad, Urah, Xdh